Organism: Homo sapiens

Receptors in cell-cell communication lists:
- GRIA1 (Glutamate receptor 1): listed by CellPhoneDB v5; Signaling by Glutamate; ligand-receptor
- GRIA2 (Glutamate receptor 2): listed by CellPhoneDB v5; Signaling by Glutamate; ligand-receptor
- GRIA3 (Glutamate receptor 3): listed by CellPhoneDB v5; Signaling by Glutamate; ligand-receptor
- GRIA4 (Glutamate receptor 4): listed by CellPhoneDB v5; Signaling by Glutamate; ligand-receptor
- GRIK1 (Glutamate receptor ionotropic, kainate 1): listed by CellPhoneDB v5; Signaling by Glutamate; ligand-receptor
- GRIK1+GRIK4: listed by CellPhoneDB v5; Signaling by Glutamate; ligand-receptor
- GRIK1+GRIK5: listed by CellPhoneDB v5; Signaling by Glutamate; ligand-receptor
- GRIK2 (Glutamate receptor ionotropic, kainate 2): listed by CellPhoneDB v5; Signaling by Glutamate; ligand-receptor
- GRIK2+GRIK4: listed by CellPhoneDB v5; Signaling by Glutamate; ligand-receptor
- GRIK2+GRIK5: listed by CellPhoneDB v5; Signaling by Glutamate; ligand-receptor
- GRIK3 (Glutamate receptor ionotropic, kainate 3): listed by CellPhoneDB v5; Signaling by Glutamate; ligand-receptor
- GRIK3+GRIK4: listed by CellPhoneDB v5; Signaling by Glutamate; ligand-receptor
- GRIK3+GRIK5: listed by CellPhoneDB v5; Signaling by Glutamate; ligand-receptor
- GRIN1+GRIN2A: listed by CellPhoneDB v5; Signaling by Glutamate; ligand-receptor
- GRIN1+GRIN2B: listed by CellPhoneDB v5; Signaling by Glutamate; ligand-receptor
- GRIN1+GRIN2C: listed by CellPhoneDB v5; Signaling by Glutamate; ligand-receptor
- GRIN1+GRIN2D: listed by CellPhoneDB v5; Signaling by Glutamate; ligand-receptor
- GRM1 (Metabotropic glutamate receptor 1): listed by CellPhoneDB v5; Signaling by Glutamate; ligand-receptor
- GRM2 (Metabotropic glutamate receptor 2): listed by CellPhoneDB v5; Signaling by Glutamate; ligand-receptor
- GRM3 (Metabotropic glutamate receptor 3): listed by CellPhoneDB v5; Signaling by Glutamate; ligand-receptor
- GRM4 (Metabotropic glutamate receptor 4): listed by CellPhoneDB v5; Signaling by Glutamate; ligand-receptor
- GRM5 (Metabotropic glutamate receptor 5): listed by CellPhoneDB v5; Signaling by Glutamate; ligand-receptor
- GRM6 (Metabotropic glutamate receptor 6): listed by CellPhoneDB v5; Signaling by Glutamate; ligand-receptor
- GRM7 (Metabotropic glutamate receptor 7): listed by CellPhoneDB v5; Signaling by Glutamate; ligand-receptor
- GRM8 (Metabotropic glutamate receptor 8): listed by CellPhoneDB v5; Signaling by Glutamate; ligand-receptor

Ligand: Glutamate (made or released through SLC1A7+GLS)